MNXR147269: 2-acylglycerol acylhydrolase

Reaction: 2-Acylglycerol (MNXM734331) + H2O (WATER) = Fatty acid (MNXM739606) + glycerol (MNXM89612)
Not balanced or not checked.
Compounds:
- 2-Acylglycerol (MNXM734331; keggC:C02112), C4H7O4*, charge 0, SMILES [*]C(=O)OC(CO)CO
- H2O (WATER; mnx:WATER), H2O, charge 0, SMILES [H]O[H]
- Fatty acid (MNXM739606; keggC:C00162), CHO2*, charge 0, SMILES [*]C(=O)O
- glycerol (MNXM89612; chebi:17754), C3H8O3, charge 0, SMILES OCC(O)CO
EC numbers: 3.1.1.23 (acylglycerol lipase)

The same reaction in each source database:
- KEGG R01352 (2-acylglycerol acylhydrolase): 2-Acylglycerol + H2O <=> Glycerol + Fatty acid
